Harmine
Mus musculus, Comparative Toxicogenomics Database, MeSH D006247

Harmine results in increased expression of protein:
- Cidea, Cox8b, Dio2, Pparg, Ppargc1a, Prdm16, Ucp1 (PMID 27805061)

Harmine results in increased phosphorylation of protein:
- Chd4, Mapk1, Mapk3 (PMID 27805061)

Harmine results in decreased activity of protein:
- Ache (PMID 34078836)

Harmine results in increased expression of mRNA:
- Ucp1 (PMID 27805061)

Interactions in context:
- Harmine inhibits the reaction [Tetrachlorodibenzodioxin binds to AHR protein] (PMID 22001777)
- Harmine inhibits the reaction [WNT3A protein results in increased expression of AXIN2 mRNA] (PMID 20519739)
- AZD 6244 inhibits the reaction [Harmine results in increased phosphorylation of CHD4 protein] (PMID 27805061)
- Harmine inhibits the reaction [CHD4 protein affects the expression of UCP1 mRNA] (PMID 27805061)
- Harmine inhibits the reaction [CHD4 protein binds to UCP1 promoter] (PMID 27805061)
- Harmine affects the reaction [Dietary Fats affects the expression of CIDEA mRNA] (PMID 27805061)
- Harmine inhibits the reaction [Tetrachlorodibenzodioxin results in increased expression of CYP1A1 mRNA] (PMID 22001777)
- Harmine inhibits the reaction [Tetrachlorodibenzodioxin results in increased expression of CYP1A1 protein] (PMID 22001777)
- [phenylamil co-treated with Harmine] results in increased expression of FABP4 mRNA (PMID 20519739)
- Harmine inhibits the reaction [WNT3A protein results in decreased expression of ID2 mRNA] (PMID 20519739)
- Harmine affects the reaction [LEPR protein affects the susceptibility to INS1 protein] (PMID 27805061)
- [phenylamil co-treated with Harmine] results in increased expression of PPARG mRNA (PMID 20519739)
- Harmine affects the reaction [Dietary Fats affects the expression of PPARGC1A mRNA] (PMID 27805061)
- Harmine affects the reaction [Dietary Fats affects the expression of PRDM16 mRNA] (PMID 27805061)
- 2-chloro-5-nitrobenzanilide inhibits the reaction [Harmine results in increased expression of UCP1 mRNA] (PMID 27805061)
- AZD 6244 inhibits the reaction [Harmine results in increased expression of UCP1 mRNA] (PMID 27805061)
- Harmine affects the reaction [Dietary Fats affects the expression of UCP1 mRNA] (PMID 27805061)
- N4-(9-ethyl-9H-carbazol-3-yl)-N2-(3-morpholin-4-ylpropyl)-pyrimidine-2,4-diamine inhibits the reaction [Harmine results in increased expression of UCP1 mRNA] (PMID 27805061)

Effects on cell and tissue processes:
- Harmine inhibits the reaction [Dietary Fats results in increased adipose tissue development], in Adipose Tissue (PMID 27805061)
- Harmine results in increased cell population proliferation, in Pancreas, Insulin-Secreting Cells (PMID 25751815)
- Harmine affects regulation of heart rate, in Heart (PMID 34078836)
